Polypeptide chain elongation in Mesorhizobium japonicum (strain LMG 29417 / CECT 9101 / MAFF 303099) (Mesorhizobium loti (strain MAFF 303099))

Class: Protein biosynthesis

Member: Elongation factor P 1, gene efp1 (mlr3919), UniProt Q98F60
  Location: Cytoplasm
  Function: Involved in peptide bond synthesis. Stimulates efficient translation and peptide-bond synthesis on native or reconstituted 70S ribosomes in vitro. Probably functions indirectly by altering the affinity of the ribosome for aminoacyl-tRNA, thus increasing their reactivity as acceptors for peptidyl transferase.
  Evidence for the pathway: by sequence model
Member: Elongation factor P 2, gene efp2 (mll8261), UniProt Q983M5
  Location: Cytoplasm
  Function: Involved in peptide bond synthesis. Stimulates efficient translation and peptide-bond synthesis on native or reconstituted 70S ribosomes in vitro. Probably functions indirectly by altering the affinity of the ribosome for aminoacyl-tRNA, thus increasing their reactivity as acceptors for peptidyl transferase.
  Evidence for the pathway: by sequence model
